spns1 (ZFIN:ZDB-GENE-020228-1)
GO-CAM causal activity model. Organism: Danio rerio.

Annotated activities:
- spns1 acts causally upstream of or within autophagosome maturation [PMID 24967584]
- spns1 acts causally upstream of or within autophagy [PMID 24967584]
- spns1 acts causally upstream of or within cellular senescence [PMID 24967584]